Organism: Geotalea uraniireducens (strain Rf4) (Geobacter uraniireducens)

Sub-pathway: L-methionine from S-methyl-5-thio-alpha-D-ribose 1-phosphate
Step 1 of 6: Methylthioribose-1-phosphate isomerase, gene mtnA (Gura_4322), UniProt A5G9J7, EC 5.3.1.23
  5-(methylsulfanyl)-alpha-D-ribose 1-phosphate = 5-(methylsulfanyl)-D-ribulose 1-phosphate [RHEA:19989]
  Evidence for the pathway: by sequence model

Pathway: L-methionine biosynthesis via salvage pathway (amino-acid biosynthesis) in Geotalea uraniireducens (strain Rf4) (Geobacter uraniireducens).
